CCNB1 (cyclin B1)
Homo sapiens, iPTMnet

Substrates (phosphorylation sites) (3):
- KAT5 (lysine acetyltransferase 5): S86 (HPRD); S90 (HPRD); S119 (HPRD); S123 (HPRD); PMID 12468530, 18669648
- PBK (PDZ binding kinase): T9 (HPRD); PMID 15541388, 19413330, 20068231
- MEF2C (myocyte enhancer factor 2C): S396 (HPRD); PMID 16478538
